27-hydroxycholesterol
Sus scrofa, Comparative Toxicogenomics Database, MeSH C076996

Interactions in context:
- CYP7A1 protein results in increased metabolism of 27-hydroxycholesterol (PMID 10882719)
